glycolate and glyoxylate degradation III (MetaCyc pathway; reactions matched in BKMS-react)

1. erythro-3-hydroxy-L-aspartate = oxaloacetate + NH3
   enzyme: erythro-3-hydroxy-L-aspartate ammonia-lyase (EC 4.3.1.20)
   note: natural substrates
   ids: KEGG R00347; MetaCyc 4.3.1.20-RXN; SABIO-RK 821; BRENDA BR22835,BS141663
2. L-erythro-3-hydroxy-aspartate = glycine + glyoxylate
   enzyme: L-erythro-3-hydroxyaspartate aldolase (EC 4.1.3.14); 3-hydroxy-D-aspartate aldolase (EC 4.1.3.41)
   note: natural substrates
   ids: KEGG R00478; MetaCyc RXN-11769; BRENDA BR377,BS413916
3. electron-transfer quinone + glycolate = electron-transfer quinol + glyoxylate
   enzyme: glycolate dehydrogenase (EC 1.1.99.14) [Escherichia coli K-12 glcD, glcE, glcF; Bacillus subtilis subsp. subtilis str. 168 glcD, glcF]
   note: natural substrates
   ids: MetaCyc RXN0-7229
Gene names in square brackets are Swiss-Prot proteins with that EC number.